tocotrienol, beta
Rattus norvegicus, Comparative Toxicogenomics Database, MeSH C082089

Effects on cell and tissue processes:
- tocotrienol, beta results in increased autophagy, in Liver, Hepatocytes, Cell Line, Tumor (PMID 20307493)
